Text mining of the figure suggests these Homo sapiens genes: FYN, LAT, LCK, PLCG1, NAT9, PDCD1, SLC22A4, RUNX1, CBFB, ICAM1, CD2, CD28, CD80, CD4

Caption: Immune synapse_related signaling pathway and autoimmune diseases. A possible role for genetic mutations involved in several autoimmune diseases is highlighted, including ZAP-70 (RA); SLC9A3R1 and NAT9 (psoriasis); PDCD1 (systemic lupus erythematosus [SLE]); and SLC22A4 (RA and Crohn disease). T lymphocytes contain both surface receptors and intracellular signaling components that become activated when the TCR is engaged by interactions with an appropriate APC in which antigen is presented in the context of MHC molecules. The APC is displayed in the upper portion of this schematic view. The TCR mediates signaling in conjunction with molecules located in the plasma membrane, including CD3 and ζ-chains, which contribute to the formation of an immunological synapse and a lipid raft, leading to activation of proximal, intermediate, and distal signaling components. Several but not all components are portrayed in this figure. Ultimately, transcription factors become activated and bind to respective promoter regions to either enhance or suppress target gene expression. Potential mechanisms linking the genetic findings to functional components of the immunological synapse are shown by solid bold lines.
Paper: Recent insights into the immunopathogenesis of psoriasis provide new therapeutic opportunities. Brian J. Nickoloff, et al. J Clin Invest. 2004 Jun 15;113(12):1664-1675. PMC420513, F4
Pathway figure: Immune synapse_related signaling pathway and autoimmune diseases
